# PJA2 (praja ring finger ubiquitin ligase 2)

Organism: Homo sapiens
Source: UbiBrowser, known E3 ligase substrates

E3 family: RING

Substrates (7):
- PRKAR2A (protein kinase cAMP-dependent type II regulatory subunit alpha): PMID 21423175
- KSR1 (kinase suppressor of ras 1): PJA2 reduced KSR1 by ubiquitination; PMID 34372882
- MFHAS1 (multifunctional ROCO family signaling regulator 1): Correction: Ubiquitylation of MFHAS1 by the ubiquitin ligase praja2 promotes M1 macrophage polarization by activating JNK and p38 pathways; PMID 30013073
- PRKAR2B (protein kinase cAMP-dependent type II regulatory subunit beta): PMID 21423175
- PJA2 (praja ring finger ubiquitin ligase 2): PMID 22199232
- PRKAR1B (protein kinase cAMP-dependent type I regulatory subunit beta): PMID 21423175
- PRKAR1A (protein kinase cAMP-dependent type I regulatory subunit alpha): PMID 21423175
